KHDC4: pathway-derived functional interactions
Reactome functional interaction network. Organism: Homo sapiens.

KHDC4 is acted on by [expression control] HSF1.